Kinobscurinone (cpd09144) in ModelSEED biochemistry

formula C18H8O5, charge -2, mass 306.0; SMILES Cc1cc([O-])c2c3c(=O)c4cccc([O-])c4c(=O)c=3c(=O)c2c1; InChIKey KESQQXMHWJFEFV-UHFFFAOYSA-L

Synonyms: 4,9-Dihydroxy-2-methyl-11H-benzo[b]fluorene-5,10,11-trione

KEGG C12391

Consumed in:
- Kinobscurinone => Dehydrorabelomycin (rxn04506)
- Kinobscurinone <=> Stealthin C (rxn04507)